TRAIP: innate immunity interactions
Curated in InnateDB. Organism: Homo sapiens.

PLCG1 interacts with TRAIP (physical association). peptide array, PMID 17474147
TRAIP interacts with Syk (physical association). two hybrid, PMID 19151749; pull down, epithelial cell, breast adenocarcinoma cell line, PMID 19151749; anti tag coimmunoprecipitation, epithelial cell, breast adenocarcinoma cell line, PMID 19151749